Regulator: OCLN (occludin)
Species: Homo sapiens
Database: CollecTRI2
Regulator class: other regulator or complex
Content: signed links from curated resources and from text mining of abstracts (ExTRI2); counts in brackets are statements of an increase or a decrease

Activated targets (3):
- SLC2A1 (solute carrier family 2 member 1): GOA
- SLC2A4 (solute carrier family 2 member 4): GOA
- SP1 (Sp1 transcription factor): GOA

Repressed targets (1):
- CLDN2 (claudin 2): GOA
